A KEGG ortholog group

This ortholog is PHD finger protein 3.
KEGG ortholog K29204
Symbol: PHF3
